Text mining of the figure suggests these Homo sapiens genes: PIK3R6, AKT3, PIK3CA, AKT1, PIK3R4, CYFIP1, WASF2, PIK3CB, PIK3R5, ABI3, PIK3CD, AKT2, PIK3CG, PIK3R3

Caption: Our data suggests a model whereby PI3K/AKT signaling might control ABI3 phosphorylation at S342. Phosphorylation of ABI3 by AKT inhibits the formation of WRC. In presence of LY294002, a PI3K/AKT inhibitor, the non-phosphorylated form of ABI3 was found within WRC (ABI3, WAVE2 and CYFIP1), confirming the interrelationship between PI3K/AKT and ABI3.
Paper: ABI3, a component of the WAVE2 complex, is potentially regulated by PI3K/AKT pathway. Lais Moraes, et al. Oncotarget. 2017 Sep 15;8(40):67769-67781. PMC5620210, Figure 6
Pathway figure: ABI3, a component of the WAVE2 complex, is potentially regulated by PI3K/AKT pathway
